Kinetic measurements of one enzymatic reaction
Enterococcus faecalis: acetate kinase (EC 2.7.2.1), ackA (Q833H0). Source: Carbamyl and acetyl phosphokinase activities of Streptococcus faecalis and Escherichia coli (PMID 14081915).
  - forward direction; rate law Michaelis-Menten; pH 7.4, 29 °C; concentration(ATP) 0 to 0.0136 M, concentration(Acetate) 0.12 M, Km(ATP) 0.0008 M
  - forward direction; rate law Michaelis-Menten; pH 7.4, 29 °C; Km(Acetate) 0.04 M, concentration(Acetate) 0 to 0.12 M, concentration(ATP) 0.0136 M
Enterococcus faecalis: carbamate kinase (EC 2.7.2.2).
  - forward direction; recombinant; pH 8.4, 37 °C; Km(Acetate) 1.7 M, concentration(ATP) 0.005 M, concentration(unknown compound) 0.00018 mg/ml
Enterococcus faecalis: carbamate kinase (EC 2.7.2.2), arcC1 (P0A2X7), arcC2 (P59625). Source: Carbamyl and acetyl phosphokinase activities of Streptococcus faecalis and Escherichia coli (PMID 14081915).
  - forward direction; rate law Michaelis-Menten; pH 7.4, 29 °C; concentration(ATP) 0 to 0.0136 M, Km(ATP) 0.0012 M, concentration(Acetate) 0.12 M
Enterococcus faecalis: carbamate kinase (EC 2.7.2.2), arcC2 (P59625), arcC1 (P0A2X7). Source: Carbamyl and acetyl phosphokinase activities of Streptococcus faecalis and Escherichia coli (PMID 14081915).
  - forward direction; rate law Michaelis-Menten; pH 7.4, 29 °C; Km(Acetate) 1.7 M, concentration(Acetate) 0 to 0.12 M, concentration(ATP) 0.0136 M
Escherichia coli: acetate kinase (EC 2.7.2.1).
  - forward direction; rate law Sequential ordered Bi Bi; pH 7, 25 °C; Kd(Acetate) 0.0001 ± 5e-05 M, concentration(ATP) 4e-05 to 0.0002 M, concentration(unknown compound) 0.0005 mg/ml, Vmax 0.001167 ± 5e-05 katal g^-1, Km(Acetate) 5.8e-06 ± 2e-06 M, concentration(Acetate) 0.02 to 0.05 M, Kd(ATP) 0.00035 ± 0.0001 M, Km(ATP) 2e-05 ± 8e-06 M
  - forward direction; rate law Noncompetitive inhibition; pH 7, 25 °C; concentration(ATP) 0.0002 M, concentration(unknown compound) 0.0005 mg/ml, concentration(Acetyl phosphate) 0 to 0.0004 M, Ki(Acetyl phosphate) 0.00063 ± 8e-05 M, Ki(Acetyl phosphate) 9e-05 ± 1e-05 M, concentration(Acetate) 2e-07 to 2e-06 M
  - forward direction; rate law Michaelis-Menten; pH 8, 22 °C; Km(ATP) 0.00016 M, concentration(ATP) 0 to 0.0016 M
  - forward direction; rate law Michaelis-Menten; pH 8, 22 °C; Km(ATP) 0.00011 M, concentration(ATP) 0 to 0.0011 M
Escherichia coli: acetate kinase (EC 2.7.2.1), ackA (P0A6A3). Source: Carbamyl and acetyl phosphokinase activities of Streptococcus faecalis and Escherichia coli (PMID 14081915).
  - forward direction; rate law Michaelis-Menten; pH 7.4, 29 °C; concentration(Acetate) 0 to 0.8 M, concentration(ATP) 0.0136 M, Km(Acetate) 0.1 M
  - forward direction; rate law Michaelis-Menten; pH 7.4, 29 °C; Km(ATP) 0.007 M, concentration(Acetate) 0.8 M, concentration(ATP) 0 to 0.0136 M
Escherichia coli: acetate kinase (EC 2.7.2.1), ackA (P0A6A3). Source: The inhibition of acetate, pyruvate, and 3-phosphogylcerate kinases by chromium adenosine triphosphate (PMID 4362687).
  - reverse direction; rate law Sequential ordered Bi Bi; pH 7, 25 °C; concentration(ADP) 0.0002 to 0.001 M, Kd(ADP) 5e-05 ± 2e-05 M, Km(Acetyl phosphate) 3.4e-07 ± 4e-08 M, Km(ADP) 0.00036 ± 0.0001 M, concentration(Acetyl phosphate) 0.00014 to 0.001 M, concentration(unknown compound) 0.0005 mg/ml, Kd(Acetyl phosphate) 4.7e-08 ± 2e-08 M, Vmax 0.001133 ± 5e-05 katal g^-1
  - forward direction; inhibited by CrATP; rate law Noncompetitive inhibition; pH 7, 25 °C; concentration(Acetate) 4e-08 to 2e-06 M, concentration(ATP) 0.0001 M, Ki(CrATP) 0.0007 ± 0.0001 M, Ki(CrATP) 6e-05 ± 1e-05 M, concentration(CrATP) 0 to 0.00012 M, concentration(unknown compound) 0.0005 mg/ml
  - forward direction; rate law Noncompetitive inhibition; pH 7, 25 °C; Ki(Acetyl phosphate) 0.0008 ± 0.0003 M, concentration(ATP) 4e-08 to 2e-06 M, Ki(Acetyl phosphate) 6e-05 ± 1e-05 M, concentration(Acetyl phosphate) 0 to 0.0008 M, concentration(unknown compound) 0.0005 mg/ml, concentration(Acetate) 0.04 M
  - forward direction; inhibited by CrATP; rate law Competitive inhibition; pH 7, 25 °C; concentration(unknown compound) 0.0005 mg/ml, concentration(Acetate) 0.04 M, concentration(CrATP) 0 to 0.00024 M, Ki(CrATP) 6e-05 ± 1e-05 M, concentration(ATP) 2e-07 to 2e-06 M
Lactococcus lactis subsp. cremoris: acetate kinase (EC 2.7.2.1). Source: Galactose fermentation by Streptococcus lactis and Streptococcus cremoris: pathways, products, and regulation (PMID 6776093).
  - reverse direction; concentration(Acetyl phosphate) 0.002 M, concentration(Acetyl phosphate) 0.005 M, specific enz. activity 0.0002617 ± 3.667e-05 mol s^-1 g^-1
  - reverse direction; concentration(Acetyl phosphate) 0.005 M, concentration(Acetyl phosphate) 0.002 M, specific enz. activity 0.000255 ± 4.5e-05 mol s^-1 g^-1
Lactococcus lactis subsp. lactis: acetate kinase (EC 2.7.2.1). Source: Galactose fermentation by Streptococcus lactis and Streptococcus cremoris: pathways, products, and regulation (PMID 6776093).
  - reverse direction; specific enz. activity 0.0004 ± 8.5e-05 mol s^-1 g^-1, concentration(Acetyl phosphate) 0.002 M, concentration(Acetyl phosphate) 0.005 M
  - reverse direction; concentration(Acetyl phosphate) 0.002 M, concentration(Acetyl phosphate) 0.005 M, specific enz. activity 0.0005667 ± 0.0001417 mol s^-1 g^-1
  - reverse direction; concentration(Acetyl phosphate) 0.002 M, concentration(Acetyl phosphate) 0.005 M, specific enz. activity 0.0002917 ± 1.667e-05 mol s^-1 g^-1
  - reverse direction; concentration(Acetyl phosphate) 0.002 M, concentration(Acetyl phosphate) 0.005 M, specific enz. activity 0.0002617 ± 2.5e-05 mol s^-1 g^-1
Methanosarcina thermophila: acetate kinase (EC 2.7.2.1), ackA (P38502). Source: Identification of essential arginines in the acetate kinase from Methanosarcina thermophila (PMID 10736166).
  - forward direction; rate law Michaelis-Menten; recombinant; 37 °C; kcat/Km(ATP) 1.669e+06 M^-1 s^-1, kcat 1669 ± 288 s^-1, concentration(Acetate) 0.2 M, concentration(ATP) 0.0005 to 0.008 M, Km(ATP) 0.001 ± 0.0003 M
  - forward direction; rate law Michaelis-Menten; recombinant; 37 °C; kcat 1596 ± 140 s^-1, concentration(ATP) 0.01 M, Km(Acetate) 0.019 ± 0.003 M, kcat/Km(Acetate) 8.4e+04 M^-1 s^-1, concentration(Acetate) 0.002 to 0.1 M
  - forward direction; concentration(ATP) 0.01 M, kcat 13.5 ± 0.3 s^-1, kcat/Km(Acetate) 100 M^-1 s^-1, concentration(Acetate) 0.002 to 0.1 M, Km(Acetate) 0.26 ± 0.035 M
  - forward direction; kcat/Km(ATP) 4000 M^-1 s^-1, kcat 16.7 ± 0.2 s^-1, concentration(ATP) 0.0005 to 0.008 M, concentration(Acetate) 1.5 M, Km(ATP) 0.0039 ± 0.0002 M
  - forward direction; kcat 70 ± 18 s^-1, concentration(Acetate) 0.002 to 0.1 M, kcat/Km(Acetate) 1.8e+04 M^-1 s^-1, concentration(ATP) 0.01 M, Km(Acetate) 0.004 ± 0.002 M
  - forward direction; concentration(Acetate) 0.2 M, kcat/Km(ATP) 7.3e+04 M^-1 s^-1, concentration(ATP) 0.0005 to 0.008 M, kcat 73 ± 17 s^-1, Km(ATP) 0.001 ± 0.0005 M
  - forward direction; kcat 216 ± 25 s^-1, concentration(ATP) 0.01 M, concentration(Acetate) 0.002 to 0.1 M, kcat/Km(Acetate) 1000 M^-1 s^-1, Km(Acetate) 0.206 ± 0.025 M
  - forward direction; concentration(Acetate) 1.5 M, kcat 302 ± 38 s^-1, concentration(ATP) 0.0005 to 0.008 M, Km(ATP) 0.006 ± 0.001 M, kcat/Km(ATP) 5e+04 M^-1 s^-1
  - forward direction; Km(Acetate) 0.219 ± 0.148 M, concentration(ATP) 0.01 M, kcat 234 ± 41 s^-1, kcat/Km(Acetate) 1000 M^-1 s^-1, concentration(Acetate) 0.002 to 0.1 M
  - forward direction; concentration(Acetate) 1.5 M, kcat/Km(ATP) 8.7e+04 M^-1 s^-1, Km(ATP) 0.003 ± 0.001 M, kcat 262 ± 22 s^-1, concentration(ATP) 0.0005 to 0.008 M
  - forward direction; kcat/Km(Acetate) 1000 M^-1 s^-1, kcat 186 ± 17 s^-1, Km(Acetate) 0.129 ± 0.007 M, concentration(Acetate) 0.002 to 0.1 M, concentration(ATP) 0.01 M
  - forward direction; concentration(Acetate) 1.5 M, Km(ATP) 0.003 ± 0.001 M, kcat 224 ± 48 s^-1, kcat/Km(ATP) 7.5e+04 M^-1 s^-1, concentration(ATP) 0.0005 to 0.008 M
  - forward direction; kcat 1014 ± 15 s^-1, concentration(Acetate) 0.002 to 0.1 M, kcat/Km(Acetate) 2.4e+04 M^-1 s^-1, concentration(ATP) 0.01 M, Km(Acetate) 0.042 ± 0.012 M
  - forward direction; kcat/Km(ATP) 9.07e+05 M^-1 s^-1, kcat 1179 ± 182 s^-1, concentration(Acetate) 1.5 M, Km(ATP) 0.0013 ± 0.0002 M, concentration(ATP) 0.0005 to 0.008 M
  - forward direction; kcat/Km(Acetate) 3.2e+04 M^-1 s^-1, Km(Acetate) 0.02 ± 0.003 M, kcat 631 ± 158 s^-1, concentration(ATP) 0.01 M, concentration(Acetate) 0.002 to 0.1 M
  - forward direction; concentration(Acetate) 0.2 M, Km(ATP) 0.0009 ± 0.0002 M, kcat/Km(ATP) 6.49e+05 M^-1 s^-1, concentration(ATP) 0.0005 to 0.008 M, kcat 584 ± 63 s^-1
  - forward direction; rate law Michaelis-Menten; recombinant; 37 °C; concentration(ATP) 0.0005 to 0.008 M, kcat 1240 ± 12 s^-1, kcat/Km(ATP) 4.44e+05 M^-1 s^-1, concentration(Guanidium chloride) 0.3 M, Km(ATP) 0.0028 ± 0.0001 M, concentration(Acetate) 0.5 M
  - forward direction; activated by Guanidium chloride; concentration(ATP) 0.0005 to 0.008 M, Km(ATP) 0.006 ± 0.0003 M, kcat 6.8 ± 0.2 s^-1, concentration(Guanidine hydrochloride) 0.3 M, concentration(Acetate) 1 M, kcat/Km(ATP) 1000 M^-1 s^-1
  - forward direction; activated by Guanidium chloride; concentration(Guanidine hydrochloride) 0.3 M, kcat/Km(ATP) 2000 M^-1 s^-1, Km(ATP) 0.0034 ± 0.0002 M, concentration(ATP) 0.0005 to 0.008 M, kcat 5 ± 0.2 s^-1, concentration(Acetate) 1 M
Methanosarcina thermophila: acetate kinase (EC 2.7.2.1), ackA (P38502). Source: The Role of Histidines in the Acetate Kinase from Methanosarcina thermophila (PMID 10958794).
  - forward direction; recombinant; pH 7.4, 37 °C; Km(Acetate) 0.018 ± 0.001 M, kcat/Km(Acetate) 5.3e+04 ± 2000 M^-1 s^-1, concentration(ATP) 0.01 M, kcat 949 ± 12 s^-1
  - forward direction; recombinant; pH 7.4, 37 °C; concentration(Acetate) 0.2 M, kcat/Km(ATP) 5.2e+05 ± 1.3e+04 M^-1 s^-1, Km(ATP) 0.002 ± 0.0001 M, kcat 1033 ± 3 s^-1
  - forward direction; kcat/Km(Acetate) 5e+04 ± 2000 M^-1 s^-1, kcat 1036 ± 3 s^-1, concentration(ATP) 0.01 M, Km(Acetate) 0.02 ± 0.001 M
  - forward direction; Km(ATP) 0.003 ± 0.0005 M, kcat 1164 ± 15 s^-1, concentration(Acetate) 0.2 M, kcat/Km(ATP) 3.92e+05 ± 2000 M^-1 s^-1
  - forward direction; kcat/Km(Acetate) 0 to 3000 M^-1 s^-1, concentration(ATP) 0.01 M, Km(Acetate) 0.33 ± 0.024 M, kcat 845 ± 15 s^-1
  - forward direction; kcat/Km(ATP) 4.76e+05 ± 1.5e+04 M^-1 s^-1, Km(ATP) 0.0017 ± 0.0001 M, concentration(Acetate) 0.2 M, kcat 815 ± 6 s^-1
  - forward direction; kcat 780 ± 6 s^-1, Km(Acetate) 0.066 ± 0.002 M, concentration(ATP) 0.01 M, kcat/Km(Acetate) 1.2e+04 ± 1000 M^-1 s^-1
  - forward direction; Km(ATP) 0.0058 ± 0.0001 M, kcat/Km(ATP) 1.89e+05 ± 1000 M^-1 s^-1, concentration(Acetate) 0.2 M, kcat 1088 ± 5 s^-1
  - forward direction; kcat 411 ± 3 s^-1, kcat/Km(Acetate) 2.5e+04 ± 1000 M^-1 s^-1, concentration(ATP) 0.01 M, Km(Acetate) 0.016 ± 0.001 M
  - forward direction; kcat 503 ± 3 s^-1, kcat/Km(ATP) 3.36e+05 ± 3000 M^-1 s^-1, concentration(Acetate) 0.2 M, Km(ATP) 0.0015 ± 0.0001 M
  - forward direction; concentration(ATP) 0.01 M, Km(Acetate) 0.056 ± 0.003 M, kcat/Km(Acetate) 0 to 1000 M^-1 s^-1, kcat 7 ± 1 s^-1
  - forward direction; kcat/Km(ATP) 1.4e+04 ± 1000 M^-1 s^-1, Km(ATP) 0.0007 ± 0.0001 M, concentration(Acetate) 0.2 M, kcat 9 ± 3 s^-1
  - forward direction; kcat 435 ± 13 s^-1, kcat/Km(Acetate) 3e+04 ± 3000 M^-1 s^-1, concentration(ATP) 0.01 M, Km(Acetate) 0.015 ± 0.002 M
  - forward direction; Km(ATP) 0.0027 ± 0.0001 M, concentration(Acetate) 0.2 M, kcat/Km(ATP) 1.94e+05 ± 6000 M^-1 s^-1, kcat 528 ± 9 s^-1
  - forward direction; Km(Acetate) 0.033 ± 0.001 M, kcat/Km(Acetate) 2.1e+04 ± 1000 M^-1 s^-1, kcat 696 ± 3 s^-1, concentration(ATP) 0.01 M
  - forward direction; concentration(Acetate) 0.2 M, Km(ATP) 0.0019 ± 0.0001 M, kcat 1098 ± 6 s^-1, kcat/Km(ATP) 5.8e+05 ± 2e+04 M^-1 s^-1
  - forward direction; concentration(ATP) 0.01 M, kcat 529 ± 1 s^-1, Km(Acetate) 0.013 ± 0.001 M, kcat/Km(Acetate) 4e+04 ± 1000 M^-1 s^-1
  - forward direction; Km(ATP) 0.0047 ± 0.0003 M, kcat 630 ± 11 s^-1, concentration(Acetate) 0.2 M, kcat/Km(ATP) 1.35e+05 ± 7000 M^-1 s^-1
  - forward direction; kcat/Km(Acetate) 4.1e+04 ± 2000 M^-1 s^-1, Km(Acetate) 0.017 ± 0.001 M, kcat 702 ± 11 s^-1, concentration(ATP) 0.01 M
  - forward direction; kcat 919 ± 3 s^-1, concentration(Acetate) 0.2 M, kcat/Km(ATP) 1.48e+05 ± 2000 M^-1 s^-1, Km(ATP) 0.0062 ± 0.0001 M
  - forward direction; kcat 870 ± 7 s^-1, concentration(ATP) 0.01 M, Km(Acetate) 0.019 ± 0.002 M, kcat/Km(Acetate) 4.6e+04 ± 4000 M^-1 s^-1
  - forward direction; Km(ATP) 0.0063 ± 0.0003 M, kcat 1026 ± 8 s^-1, concentration(Acetate) 0.2 M, kcat/Km(ATP) 1.63e+05 ± 6000 M^-1 s^-1
  - forward direction; concentration(ATP) 0.01 M, kcat 648 ± 5 s^-1, kcat/Km(Acetate) 3.8e+04 ± 1000 M^-1 s^-1, Km(Acetate) 0.017 ± 0.001 M
  - forward direction; concentration(Acetate) 0.2 M, kcat/Km(ATP) 1.66e+05 ± 7000 M^-1 s^-1, Km(ATP) 0.0046 ± 0.0002 M, kcat 761 ± 10 s^-1
  - forward direction; Km(Acetate) 0.014 ± 0.001 M, kcat 573 ± 3 s^-1, kcat/Km(Acetate) 4.3e+04 ± 3000 M^-1 s^-1, concentration(ATP) 0.01 M
  - forward direction; Km(Acetate) 0.01 ± 0.001 M, concentration(ATP) 0.01 M, kcat/Km(Acetate) 2.1e+04 ± 1000 M^-1 s^-1, kcat 200 ± 2 s^-1
  - forward direction; Km(ATP) 0.0014 ± 0.0001 M, kcat 216 ± 3 s^-1, kcat/Km(ATP) 1.59e+05 ± 7000 M^-1 s^-1, concentration(Acetate) 0.2 M
Methanosarcina thermophila: acetate kinase (EC 2.7.2.1), ackA (P38502). Source: Site-directed Mutational Analysis of Active Site Residues in the Acetate Kinase from Methanosarcina thermophila (PMID 11562377).
  - forward direction; rate law Michaelis-Menten; recombinant; pH 7.4, 37 °C; kcat/Km(ATP) 6e+05 M^-1 s^-1, concentration(Acetate) 0.5 M, concentration(ATP) 0 to 0.02 M, kcat 1278 ± 13 s^-1, Km(ATP) 0.00213 ± 4e-05 M
  - forward direction; kcat/Km(ATP) 5000 M^-1 s^-1, Km(ATP) 0.007 ± 0.0006 M, concentration(Acetate) 0.5 M, kcat 37 ± 3 s^-1, concentration(ATP) 0 to 0.02 M
  - forward direction; Km(ATP) 0.005 ± 0.001 M, concentration(ATP) 0 to 0.02 M, kcat/Km(ATP) 500 M^-1 s^-1, kcat 2.7 ± 0.2 s^-1, concentration(Acetate) 0.5 M
  - forward direction; kcat/Km(ATP) 7000 M^-1 s^-1, Km(ATP) 0.0032 ± 0.0001 M, concentration(Acetate) 0.5 M, concentration(ATP) 0 to 0.02 M, kcat 23 ± 1 s^-1
  - forward direction; concentration(Acetate) 0.5 M, Km(ATP) 0.0043 ± 0.0003 M, concentration(ATP) 0 to 0.02 M, kcat/Km(ATP) 2.5e+04 M^-1 s^-1, kcat 107 ± 3 s^-1
  - forward direction; Km(ATP) 0.0045 ± 0.0002 M, kcat/Km(ATP) 9.4e+04 M^-1 s^-1, concentration(Acetate) 0.5 M, kcat 422 ± 4 s^-1, concentration(ATP) 0 to 0.02 M
  - forward direction; kcat 191 ± 2 s^-1, kcat/Km(ATP) 2.8e+04 M^-1 s^-1, concentration(ATP) 0 to 0.02 M, Km(ATP) 0.0068 ± 0.0005 M, concentration(Acetate) 2 M
  - forward direction; concentration(Acetate) 0.5 M, concentration(ATP) 0 to 0.02 M, kcat/Km(ATP) 1.3e+04 M^-1 s^-1, Km(ATP) 0.0073 ± 0.0003 M, kcat 92 ± 2 s^-1
  - forward direction; concentration(Acetate) 0.5 M, Km(ATP) 0.0037 ± 0.0003 M, kcat/Km(ATP) 1.12e+05 M^-1 s^-1, concentration(ATP) 0 to 0.02 M, kcat 414 ± 12 s^-1
  - forward direction; Km(ATP) 0.0058 ± 0.0003 M, concentration(ATP) 0 to 0.02 M, kcat 143 ± 4 s^-1, concentration(Acetate) 0.5 M, kcat/Km(ATP) 2.5e+04 M^-1 s^-1
  - forward direction; concentration(Acetate) 0.5 M, kcat/Km(ATP) 1.17e+05 M^-1 s^-1, kcat 425 ± 9 s^-1, Km(ATP) 0.00362 ± 9e-05 M, concentration(ATP) 0 to 0.02 M
  - forward direction; concentration(ATP) 0 to 0.02 M, kcat 0.59 ± 0.03 s^-1, concentration(Acetate) 0.5 M, Km(ATP) 0.0031 ± 0.0002 M, kcat/Km(ATP) 200 M^-1 s^-1
  - forward direction; kcat/Km(ATP) 100 M^-1 s^-1, concentration(ATP) 0 to 0.02 M, concentration(Acetate) 0.5 M, kcat 0.39 ± 0.02 s^-1, Km(ATP) 0.0052 ± 0.0007 M
  - forward direction; concentration(Acetate) 0.5 M, kcat/Km(ATP) 300 M^-1 s^-1, kcat 1.46 ± 0.09 s^-1, concentration(ATP) 0 to 0.02 M, Km(ATP) 0.005 ± 0.0004 M
  - forward direction; concentration(ATP) 0 to 0.02 M, Km(ATP) 0.003 ± 0.0001 M, kcat/Km(ATP) 3.75e+05 M^-1 s^-1, kcat 1125 ± 146 s^-1, concentration(Acetate) 0.5 M
  - forward direction; kcat/Km(ATP) 1500 M^-1 s^-1, Km(ATP) 0.0077 ± 0.0004 M, concentration(ATP) 0 to 0.02 M, concentration(Acetate) 0.5 M, kcat 11.4 ± 0.1 s^-1
  - forward direction; rate law Michaelis-Menten; recombinant; pH 7.4, 37 °C; kcat/Km(Acetate) 2.2e+04 M^-1 s^-1, kcat 1056 ± 21 s^-1, concentration(ATP) 0.01 M, concentration(Acetate) 0 to 2 M, Km(Acetate) 0.048 ± 0.005 M
  - forward direction; Km(Acetate) 0.693 ± 0.032 M, kcat/Km(Acetate) 6 M^-1 s^-1, concentration(ATP) 0.01 M, concentration(Acetate) 0 to 2 M, kcat 4.4 ± 0.1 s^-1
  - forward direction; concentration(Acetate) 0 to 2 M, Km(Acetate) 0.814 ± 0.058 M, concentration(ATP) 0.01 M, kcat/Km(Acetate) 30 M^-1 s^-1, kcat 21 ± 1 s^-1
  - forward direction; kcat 67 ± 2 s^-1, concentration(ATP) 0.01 M, concentration(Acetate) 0 to 2 M, kcat/Km(Acetate) 250 M^-1 s^-1, Km(Acetate) 0.266 ± 0.018 M
  - forward direction; kcat/Km(Acetate) 1700 M^-1 s^-1, concentration(Acetate) 0 to 2 M, Km(Acetate) 0.2 ± 0.015 M, kcat 330 ± 13 s^-1, concentration(ATP) 0.01 M
  - forward direction; concentration(Acetate) 0 to 2 M, Km(Acetate) 1.573 ± 0.106 M, concentration(ATP) 0.01 M, kcat 179 ± 7 s^-1, kcat/Km(Acetate) 100 M^-1 s^-1
  - forward direction; concentration(Acetate) 0 to 2 M, kcat 458 ± 9 s^-1, kcat/Km(Acetate) 1400 M^-1 s^-1, Km(Acetate) 0.333 ± 0.009 M, concentration(ATP) 0.01 M
  - forward direction; kcat 482 ± 29 s^-1, concentration(ATP) 0.01 M, kcat/Km(Acetate) 2000 M^-1 s^-1, concentration(Acetate) 0 to 2 M, Km(Acetate) 0.239 ± 0.034 M
  - forward direction; kcat/Km(Acetate) 3 M^-1 s^-1, concentration(Acetate) 0 to 2 M, Km(Acetate) 0.17 ± 0.022 M, kcat 0.57 ± 0.02 s^-1, concentration(ATP) 0.01 M
  - forward direction; concentration(Acetate) 0 to 2 M, Km(Acetate) 0.39 ± 0.075 M, kcat/Km(Acetate) 0.9 M^-1 s^-1, kcat 0.34 ± 0.02 s^-1, concentration(ATP) 0.01 M
  - forward direction; concentration(Acetate) 0 to 2 M, concentration(ATP) 0.01 M, kcat/Km(Acetate) 9000 M^-1 s^-1, kcat 1047 ± 136 s^-1, Km(Acetate) 0.111 ± 0.002 M
Methanosarcina thermophila: acetate kinase (EC 2.7.2.1), ackA (P38502). Source: Structural and kinetic analyses of arginine residues in the active site of the acetate kinase from Methanosarcina thermophila (PMID 15647264).
  - forward direction; cofactor Mg2+; rate law Michaelis-Menten; recombinant; 37 °C; kcat 913 ± 52 s^-1, Km(ATP) 8e-05 ± 9e-06 M, concentration(Acetate) 0.2 M, concentration(unknown compound) 0.001 to 0.05 mg/ml, concentration(Mg2+) 0.005 M
  - forward direction; cofactor Mg2+; rate law Michaelis-Menten; recombinant; 37 °C; Km(Acetate) 0.0027 ± 0.0003 M, concentration(ATP) 0.001 M, kcat 913 ± 52 s^-1, concentration(Mg2+) 0.005 M, concentration(unknown compound) 0.001 to 0.05 mg/ml
  - reverse direction; cofactor Mg2+; rate law Michaelis-Menten; recombinant; 37 °C; concentration(Mg2+) 0.01 M, concentration(unknown compound) 0.001 to 0.05 mg/ml, Km(ADP) 9.8e-05 ± 7e-06 M, concentration(Acetyl phosphate) 0.01 M, kcat 1260 ± 60 s^-1
  - reverse direction; cofactor Mg2+; rate law Michaelis-Menten; recombinant; 37 °C; concentration(Mg2+) 0.01 M, concentration(unknown compound) 0.001 to 0.05 mg/ml, concentration(ADP) 0.005 M, kcat 1260 ± 60 s^-1, Km(Acetyl phosphate) 0.00047 ± 5e-05 M
  - forward direction; inhibited by Adenosine 5-O-(3-thiotriphosphate); cofactor Mg2+; rate law Competitive inhibition; recombinant; 37 °C; Ki(Adenosine 5-O-(3-thiotriphosphate)) 0.00024 ± 1.7e-05 M, concentration(Adenosine 5-O-(3-thiotriphosphate)) 0 to 0.0003 M, concentration(Acetate) 0.2 M, concentration(ATP) 2e-05 to 0.001 M, concentration(unknown compound) 0.001 mg/ml, Km(ATP) 6.5e-05 ± 3.4e-06 M, concentration(Mg2+) 0.005 M
  - forward direction; cofactor Mg2+; rate law Michaelis-Menten; recombinant; 37 °C; Km(ATP) 6.8e-05 ± 5e-06 M, kcat 428 ± 13 s^-1, concentration(Guanidium chloride) 0.2 M, concentration(unknown compound) 0.001 to 0.05 mg/ml, concentration(Acetate) 0.2 M, concentration(Mg2+) 0.005 M
  - forward direction; cofactor Mg2+; rate law Michaelis-Menten; recombinant; 37 °C; Km(Acetate) 0.024 ± 0.007 M, concentration(Guanidium chloride) 0.2 M, kcat 428 ± 13 s^-1, concentration(Mg2+) 0.005 M, concentration(unknown compound) 0.001 to 0.05 mg/ml, concentration(ATP) 0.001 M
  - forward direction; cofactor Mg2+; concentration(Mg2+) 0.005 M, concentration(Enzyme) 0.001 to 0.05 mg/ml, Km(ATP) 1.6e-05 ± 6e-07 M, concentration(Acetate) 1 M, kcat 0.11 ± 0.004 s^-1
  - forward direction; cofactor Mg2+; kcat 0.11 ± 0.004 s^-1, concentration(Mg2+) 0.006 M, concentration(Enzyme) 0.001 to 0.05 mg/ml, concentration(ATP) 0.01 M, Km(Acetate) 0.25 ± 0.038 M
  - forward direction; cofactor Mg2+; Km(ATP) 0.000145 ± 3e-06 M, concentration(Acetate) 1 M, kcat 0.22 ± 0.04 s^-1, concentration(Enzyme) 0.001 to 0.05 mg/ml, concentration(Mg2+) 0.005 M
  - forward direction; cofactor Mg2+; concentration(ATP) 0.01 M, concentration(Enzyme) 0.001 to 0.05 mg/ml, concentration(Mg2+) 0.006 M, Km(Acetate) 0.42 ± 0.04 M, kcat 0.22 ± 0.04 s^-1
  - forward direction; cofactor Mg2+; Km(ATP) 7.6e-05 ± 3e-06 M, concentration(Mg2+) 0.005 M, concentration(Acetate) 1 M, kcat 3.7 ± 0.2 s^-1, concentration(Enzyme) 0.001 to 0.05 mg/ml
  - forward direction; cofactor Mg2+; concentration(ATP) 0.01 M, concentration(Mg2+) 0.005 M, Km(Acetate) 0.07 ± 0.003 M, kcat 3.7 ± 0.2 s^-1, concentration(Enzyme) 0.001 to 0.05 mg/ml
  - forward direction; cofactor Mg2+; Km(ATP) 0.000297 ± 2.7e-05 M, concentration(Acetate) 2 M, concentration(Mg2+) 0.005 M, kcat 0.68 ± 0.1 s^-1, concentration(Enzyme) 0.001 to 0.05 mg/ml
  - forward direction; cofactor Mg2+; concentration(ATP) 0.01 M, concentration(Enzyme) 0.001 to 0.05 mg/ml, Km(Acetate) 0.71 ± 0.13 M, kcat 0.68 ± 0.1 s^-1, concentration(Mg2+) 0.005 M
  - forward direction; cofactor Mg2+; concentration(Mg2+) 0.005 M, concentration(Acetate) 2 M, concentration(Enzyme) 0.001 to 0.05 mg/ml, kcat 1.38 ± 0.1 s^-1, Km(ATP) 0.017 ± 0.0028 M
  - forward direction; cofactor Mg2+; concentration(ATP) 0.01 M, Km(Acetate) 0.27 ± 0.067 M, concentration(Enzyme) 0.001 to 0.05 mg/ml, concentration(Mg2+) 0.005 M, kcat 1.38 ± 0.1 s^-1
  - forward direction; cofactor Mg2+; kcat 1.3 ± 0.06 s^-1, concentration(Mg2+) 0.005 M, concentration(Acetate) 2 M, Km(ATP) 0.0114 ± 0.0019 M, concentration(Enzyme) 0.001 to 0.05 mg/ml
  - forward direction; cofactor Mg2+; concentration(Mg2+) 0.005 M, kcat 1.3 ± 0.06 s^-1, concentration(ATP) 0.01 M, Km(Acetate) 0.077 ± 0.007 M, concentration(Enzyme) 0.001 to 0.05 mg/ml
  - reverse direction; cofactor Mg2+; concentration(Acetyl phosphate) 0.01 M, concentration(Enzyme) 0.001 to 0.05 mg/ml, concentration(Mg2+) 0.01 M, Km(ADP) 6.3e-05 ± 6e-06 M, kcat 3.5 ± 0.8 s^-1
  - reverse direction; cofactor Mg2+; concentration(Enzyme) 0.001 to 0.05 mg/ml, kcat 3.5 ± 0.8 s^-1, concentration(ADP) 0.005 M, concentration(Mg2+) 0.01 M, Km(Acetyl phosphate) 0.00136 ± 0.0002 M
  - reverse direction; cofactor Mg2+; kcat 7.7 ± 0.4 s^-1, concentration(Enzyme) 0.001 to 0.05 mg/ml, concentration(Acetyl phosphate) 0.01 M, Km(ADP) 6.3e-05 ± 5e-06 M, concentration(Mg2+) 0.01 M
  - reverse direction; cofactor Mg2+; concentration(ADP) 0.005 M, concentration(Mg2+) 0.01 M, Km(Acetyl phosphate) 0.0023 ± 0.0001 M, concentration(Enzyme) 0.001 to 0.05 mg/ml, kcat 7.7 ± 0.4 s^-1
  - reverse direction; cofactor Mg2+; concentration(Mg2+) 0.01 M, Km(ADP) 0.000168 ± 6e-06 M, concentration(Enzyme) 0.001 to 0.05 mg/ml, concentration(Acetyl phosphate) 0.01 M, kcat 23 ± 0.2 s^-1
  - reverse direction; cofactor Mg2+; concentration(ADP) 0.005 M, kcat 23 ± 0.2 s^-1, Km(Acetyl phosphate) 0.00061 ± 6e-05 M, concentration(Enzyme) 0.001 to 0.05 mg/ml, concentration(Mg2+) 0.01 M
  - reverse direction; cofactor Mg2+; concentration(Acetyl phosphate) 0.01 M, kcat 4.5 ± 0.4 s^-1, Km(ADP) 0.00021 ± 2.8e-05 M, concentration(Mg2+) 0.01 M, concentration(Enzyme) 0.001 to 0.05 mg/ml
  - reverse direction; cofactor Mg2+; concentration(Mg2+) 0.01 M, Km(Acetyl phosphate) 0.00084 ± 2e-05 M, concentration(Enzyme) 0.001 to 0.05 mg/ml, kcat 4.5 ± 0.4 s^-1, concentration(ADP) 0.005 M
  - reverse direction; cofactor Mg2+; Km(ADP) 0.00126 ± 8.9e-05 M, concentration(Mg2+) 0.01 M, kcat 0.42 ± 0.06 s^-1, concentration(Enzyme) 0.001 to 0.05 mg/ml, concentration(Acetyl phosphate) 0.01 M
  - reverse direction; cofactor Mg2+; concentration(ADP) 0.005 M, concentration(Mg2+) 0.01 M, Km(Acetyl phosphate) 0.00164 ± 0.0004 M, kcat 0.42 ± 0.06 s^-1, concentration(Enzyme) 0.001 to 0.05 mg/ml
  - reverse direction; cofactor Mg2+; Km(ADP) 0.000578 ± 2.1e-05 M, concentration(Enzyme) 0.001 to 0.05 mg/ml, concentration(Acetyl phosphate) 0.01 M, concentration(Mg2+) 0.01 M, kcat 4.5 ± 0.4 s^-1
  - reverse direction; cofactor Mg2+; kcat 4.5 ± 0.4 s^-1, concentration(ADP) 0.005 M, concentration(Mg2+) 0.01 M, concentration(Enzyme) 0.001 to 0.05 mg/ml, Km(Acetyl phosphate) 0.00092 ± 3e-05 M
  - forward direction; activated by Guanidium chloride; cofactor Mg2+; concentration(Mg2+) 0.005 M, kcat 1.7 ± 0.3 s^-1, Km(ATP) 6.8e-05 ± 7e-06 M, concentration(Guanidine hydrochloride) 0.2 M, concentration(Enzyme) 0.001 to 0.05 mg/ml, concentration(Acetate) 1 M
  - forward direction; activated by Guanidium chloride; cofactor Mg2+; concentration(Mg2+) 0.005 M, concentration(Guanidine hydrochloride) 0.2 M, Km(Acetate) 0.083 ± 0.009 M, concentration(ATP) 0.01 M, kcat 1.7 ± 0.3 s^-1, concentration(Enzyme) 0.001 to 0.05 mg/ml
  - forward direction; activated by Guanidium chloride; cofactor Mg2+; kcat 0.53 ± 0.09 s^-1, concentration(Acetate) 2 M, concentration(Enzyme) 0.001 to 0.05 mg/ml, concentration(Guanidine hydrochloride) 0.2 M, concentration(Mg2+) 0.005 M, Km(ATP) 0.000264 ± 2.6e-05 M
  - forward direction; activated by Guanidium chloride; cofactor Mg2+; concentration(Mg2+) 0.005 M, concentration(Enzyme) 0.001 to 0.05 mg/ml, kcat 0.53 ± 0.09 s^-1, Km(Acetate) 0.03 ± 0.004 M, concentration(Guanidine hydrochloride) 0.2 M, concentration(ATP) 0.01 M
Methanosarcina thermophila: acetate kinase (EC 2.7.2.1), ackA (P38502). Source: Characterization of the acetate binding pocket in the Methanosarcina thermophila acetate kinase (PMID 15774882).
  - forward direction; cofactor Mg2+; rate law Michaelis-Menten; recombinant; concentration(unknown compound) 0.0005 to 0.05 mg/ml, concentration(Mg2+) 0.005 M, kcat/Km(Acetate) 7.03e+05 ± 8.4e+04 M^-1 s^-1, Km(Acetate) 0.0015 ± 0.00016 M, kcat 1055 ± 57 s^-1, concentration(ATP) 0.001 to 0.002 M
  - forward direction; cofactor Mg2+; rate law Michaelis-Menten; recombinant; concentration(Acetate) 0.2 M, concentration(unknown compound) 0.0005 to 0.05 mg/ml, Km(ATP) 7.13e-05 ± 7e-06 M, kcat/Km(ATP) 1.48e+07 ± 1.7e+06 M^-1 s^-1, kcat 1055 ± 57 s^-1, concentration(Mg2+) 0.005 M
  - reverse direction; cofactor Mg2+; rate law Michaelis-Menten; recombinant; concentration(ADP) 0.005 M, concentration(unknown compound) 0.0005 to 0.05 mg/ml, kcat 2680 ± 45 s^-1, kcat/Km(Acetyl phosphate) 7.882e+06 ± 2.67e+05 M^-1 s^-1, Km(Acetyl phosphate) 0.00034 ± 1e-05 M, concentration(Mg2+) 0.01 M
  - forward direction; cofactor Mg2+; concentration(ATP) 0.001 to 0.002 M, kcat 844 ± 34 s^-1, concentration(Mg2+) 0.005 M, Km(Acetate) 0.0214 ± 0.0018 M, kcat/Km(Acetate) 3.9e+04 ± 2000 M^-1 s^-1, concentration(Enzyme) 0.0005 to 0.05 mg/ml
  - forward direction; cofactor Mg2+; kcat/Km(ATP) 1.69e+07 ± 1.3e+06 M^-1 s^-1, Km(ATP) 4.99e-05 ± 3.3e-06 M, concentration(Acetate) 0.2 M, concentration(Mg2+) 0.005 M, kcat 844 ± 34 s^-1, concentration(Enzyme) 0.0005 to 0.05 mg/ml
  - forward direction; cofactor Mg2+; concentration(Enzyme) 0.0005 to 0.05 mg/ml, concentration(Mg2+) 0.005 M, kcat 347 ± 21 s^-1, Km(Acetate) 0.0395 ± 0.0017 M, concentration(ATP) 0.001 to 0.002 M, kcat/Km(Acetate) 8800 ± 700 M^-1 s^-1
  - forward direction; cofactor Mg2+; concentration(Enzyme) 0.0005 to 0.05 mg/ml, kcat 347 ± 21 s^-1, concentration(Acetate) 0.2 M, kcat/Km(ATP) 5.1e+06 ± 3e+05 M^-1 s^-1, concentration(Mg2+) 0.005 M, Km(ATP) 6.87e-05 ± 1.9e-06 M
  - forward direction; cofactor Mg2+; kcat 150 ± 12 s^-1, Km(Acetate) 0.0195 ± 0.0018 M, concentration(Enzyme) 0.0005 to 0.05 mg/ml, kcat/Km(Acetate) 7700 ± 900 M^-1 s^-1, concentration(Mg2+) 0.005 M, concentration(ATP) 0.001 to 0.002 M
  - forward direction; cofactor Mg2+; concentration(Mg2+) 0.005 M, kcat/Km(ATP) 2.6e+06 ± 2.4e+05 M^-1 s^-1, concentration(Acetate) 0.2 M, kcat 150 ± 12 s^-1, concentration(Enzyme) 0.0005 to 0.05 mg/ml, Km(ATP) 5.76e-05 ± 2.7e-06 M
  - forward direction; cofactor Mg2+; concentration(Mg2+) 0.005 M, kcat/Km(Acetate) 210 ± 40 M^-1 s^-1, concentration(Enzyme) 0.0005 to 0.05 mg/ml, concentration(ATP) 0.001 to 0.002 M, kcat 2.2 ± 0.3 s^-1, Km(Acetate) 0.0104 ± 0.0011 M
  - forward direction; cofactor Mg2+; concentration(Mg2+) 0.005 M, kcat/Km(ATP) 4.3e+04 ± 6000 M^-1 s^-1, Km(ATP) 5.05e-05 ± 6e-07 M, concentration(Enzyme) 0.0005 to 0.05 mg/ml, kcat 2.2 ± 0.3 s^-1, concentration(Acetate) 0.2 M
  - forward direction; cofactor Mg2+; concentration(ATP) 0.001 to 0.002 M, concentration(Enzyme) 0.0005 to 0.05 mg/ml, Km(Acetate) 0.032 ± 0.0026 M, kcat/Km(Acetate) 4100 ± 300 M^-1 s^-1, kcat 132 ± 2 s^-1, concentration(Mg2+) 0.005 M
  - forward direction; cofactor Mg2+; concentration(Acetate) 0.2 M, Km(ATP) 5.45e-05 ± 1.5e-06 M, kcat 132 ± 2 s^-1, concentration(Mg2+) 0.005 M, concentration(Enzyme) 0.0005 to 0.05 mg/ml, kcat/Km(ATP) 2.4e+06 ± 8e+04 M^-1 s^-1
  - reverse direction; cofactor Mg2+; concentration(Enzyme) 0.0005 to 0.05 mg/ml, Km(Acetyl phosphate) 0.00074 ± 3e-05 M, concentration(Mg2+) 0.01 M, kcat/Km(Acetyl phosphate) 5.228e+06 ± 2.41e+05 M^-1 s^-1, kcat 3869 ± 85 s^-1, concentration(ADP) 0.005 M
  - reverse direction; cofactor Mg2+; kcat/Km(Acetyl phosphate) 3.623e+06 ± 2.13e+05 M^-1 s^-1, Km(Acetyl phosphate) 0.00071 ± 4e-05 M, kcat 2572 ± 44 s^-1, concentration(Mg2+) 0.01 M, concentration(Enzyme) 0.0005 to 0.05 mg/ml, concentration(ADP) 0.005 M
  - reverse direction; cofactor Mg2+; concentration(Enzyme) 0.0005 to 0.05 mg/ml, kcat 1039 ± 5 s^-1, concentration(Mg2+) 0.01 M, kcat/Km(Acetyl phosphate) 2.078e+06 ± 4.3e+04 M^-1 s^-1, Km(Acetyl phosphate) 0.0005 ± 1e-05 M, concentration(ADP) 0.005 M
  - reverse direction; cofactor Mg2+; concentration(Mg2+) 0.01 M, concentration(ADP) 0.005 M, kcat/Km(Acetyl phosphate) 8e+04 ± 9000 M^-1 s^-1, Km(Acetyl phosphate) 0.00015 ± 1e-05 M, kcat 12 ± 1 s^-1, concentration(Enzyme) 0.0005 to 0.05 mg/ml
  - reverse direction; cofactor Mg2+; concentration(Enzyme) 0.0005 to 0.05 mg/ml, Km(Acetyl phosphate) 0.00119 ± 2e-05 M, concentration(ADP) 0.005 M, kcat/Km(Acetyl phosphate) 2.013e+06 ± 3.4e+04 M^-1 s^-1, concentration(Mg2+) 0.01 M, kcat 2396 ± 7 s^-1
Methanosarcina thermophila: acetate kinase (EC 2.7.2.1), ackA (P38502). Source: Purification and Characterization of Acetate Kinase from Acetate-grown Methanosarcina thermophila- EVIDENCE FOR REGULATION OF SYNTHESIS (PMID 2844814).
  - forward direction; pH 7.4, 37 °C; concentration(ATP) 0.0005 to 0.008 M, concentration(unknown compound) 0.00024 mg/ml, Km(ATP) 0.0028 M, kcat 1221 s^-1, Vmax 0.01295 M s^-1 g^-1
  - forward direction; pH 8.2, 37 °C; concentration(Acetate) 0.002 to 0.1 M, concentration(ATP) 0.0015 M, concentration(unknown compound) 0.00024 mg/ml, kcat 1050 s^-1, Km(Acetate) 0.022 M, Vmax 0.01113 M s^-1 g^-1
Salmonella typhimurium: propionate kinase (EC 2.7.2.15), tdcD (O06961). Source: Crystal structures of ADP and AMPPNP-bound propionate kinase (TdcD) from Salmonella typhimurium: comparison with members of acetate and sugar kinase/heat shock cognate 70/actin superfamily (PMID 16139298).
  - forward direction; cofactor Mg2+; rate law Michaelis-Menten; recombinant; pH 7.5, 25 °C; concentration(ATP) 0.005 M, kcat 125 ± 9 s^-1, concentration(Acetate) 0.002 to 0.35 M, Km(Acetate) 0.02692 ± 0.0047 M, kcat/Km(Acetate) 4.291e+04 M^-1 s^-1, concentration(Mg2+) 0.025 M

Reaction: ATP + Acetate <-> ADP + Acetyl phosphate (SABIO-RK)